Pathway: riboflavin biosynthesis
Organism: Campylobacter jejuni subsp. jejuni serotype O:23/36 (strain 81-176)

Class: Cofactor biosynthesis

Sub-pathway: riboflavin from 2-hydroxy-3-oxobutyl phosphate and 5-amino-6-(D-ribitylamino)uracil
Step 1 of 2: 6,7-dimethyl-8-ribityllumazine synthase, gene ribH (CJJ81176_0406), UniProt A1VYA3, EC 2.5.1.78
  (2S)-2-hydroxy-3-oxobutyl phosphate + 5-amino-6-(D-ribitylamino)uracil = 6,7-dimethyl-8-(1-D-ribityl)lumazine + phosphate + 2 H2O + H(+) [RHEA:26152]
  Function: Catalyzes the formation of 6,7-dimethyl-8-ribityllumazine by condensation of 5-amino-6-(D-ribitylamino)uracil with 3,4-dihydroxy-2-butanone 4-phosphate. This is the penultimate step in the biosynthesis of riboflavin.
  Evidence for the pathway: by sequence model
